Data on one enzyme class from the literature (BRENDA) (part 1 of 3)
Reaction: ATP + H2O + nitrate-[nitrate-binding protein][side 1] = ADP + phosphate + nitrate[side 2] + [nitrate-binding protein][side 1]

Omata, T. Structure, function and regulation of the nitrate transport system of the cyanobacterium Synechococcus sp. PCC7942 (1995), Plant Cell Physiol., 36, 207-213.
Organisms: Synechococcus sp., Synechococcus sp. PCC 7942
Substrates and products: ATP + H2O + NO3-/out -> ADP + phosphate + NO3-/in [Synechococcus sp., Synechococcus sp. PCC 7942]
Localisation: cytoplasmic membrane [Synechococcus sp.]
Subunits: ATP-binding cassette-type ATPase, NrtC and NrtD constitute the membrane transporter complex, NrtB is a hydrophobic protein with five putative membrane-spanning segments, the substrate-binding protein NrtA is tightly bound to the cytoplasmic membrane, an NrtA-like extra domain is linked to one of the ATP-binding subunits [Synechococcus sp.]

Sakamoto, T.; Bryant, D.A. Nitrate transport and not photoinhibition limits growth of the freshwater cyanobacterium Synechococcus species PCC 6301 at low temperature (1999), Plant Physiol., 119, 785-794.
Organisms: Synechococcus sp., Synechococcus sp. PCC6301
Natural substrates and products: ATP + H2O + NO3-/out -> ADP + phosphate + NO3-/in (inactivation of the enzyme at low temperatures limits growth at low temperatures) [Synechococcus sp., Synechococcus sp. PCC6301]
Substrates and products: ATP + H2O + NO3-/out -> ADP + phosphate + NO3-/in [Synechococcus sp., Synechococcus sp. PCC6301]

Maeda, S.; Omata, T. Substrate-binding lipoprotein of the cyanobacterium Synechococcus sp. strain PCC 7942 involved in the transport of nitrate and nitrite (1997), J. Biol. Chem., 272, 3036-3041.
Organisms: Synechococcus sp., Synechococcus sp. PCC 7942
Substrates and products: ATP + H2O + NO3-/out -> ADP + phosphate + NO3-/in [Synechococcus sp., Synechococcus sp. PCC 7942]
Subunits: the nrtB, nrtC and nrtD genes encode membrane components of the ATP-binding cassette transporter, the 45000 Da nrtA gene product is a nitrate- and nitrite-binding lipoprotein [Synechococcus sp.]
Cloning: truncated NrtA protein lacking the N-terminal 81 amino acids, expressed in Escherichia coli cells as a histidine-tagged soluble protein [Synechococcus sp.]

Kobayashi, M.; Rodriguez, R.; Lara, C.; Omata, T. Involvement of the C-terminal domain of an ATP-binding subunit in the regulation of the ABC-type nitrate/nitrite transporter of the cyanobacterium Synechococcus sp. strain PCC 7942 (1997), J. Biol. Chem., 272, 27197-27201.
Organisms: Synechococcus sp., Synechococcus sp. PCC 7942
Substrates and products: ATP + H2O + NO2-/out -> ADP + phosphate + NO2-/in [Synechococcus sp., Synechococcus sp. PCC 7942]; ATP + H2O + NO3-/out -> ADP + phosphate + NO3-/in [Synechococcus sp., Synechococcus sp. PCC 7942]
Inhibitors (-): NH4+ (the C-terminal domain of NrtC is involved in the ammonium-promoted inhibition of the nitrate/nitrite transporter) [Synechococcus sp.]

Omata, T.; Andriesse, X.; Hirano, A. Identification and characterization of a gene cluster involved in nitrate transport in the cyanobacterium Synechococcus sp. PCC7942 (1993), Mol. Gen. Genet., 236, 193-202.
Organisms: Synechococcus sp., Synechococcus sp. PCC 7942
Natural substrates and products: ATP + H2O + NO3-/out -> ADP + phosphate + NO3-/in (high-affinity nitrate transport) [Synechococcus sp., Synechococcus sp. PCC 7942]
Substrates and products: ATP + H2O + NO3-/out -> ADP + phosphate + NO3-/in [Synechococcus sp., Synechococcus sp. PCC 7942]
Subunits: nrtB, nrtC and nrtD encode proteins of 279, 659 and 274 amino acids [Synechococcus sp.]

Wu, Q.; Stewart, V. NasFED proteins mediate assimilatory nitrate and nitrite transport in Klebsiella oxytoca (pneumoniae) M5a1 (1998), J. Bacteriol., 180, 1311-1322.
Organisms: Klebsiella oxytoca, Klebsiella oxytoca M5a1
Substrates and products: ATP + H2O + NO2-/out -> ADP + phosphate + NO2-/in [Klebsiella oxytoca, Klebsiella oxytoca M5a1]; ATP + H2O + NO3-/out -> ADP + phosphate + NO3-/in [Klebsiella oxytoca, Klebsiella oxytoca M5a1]

Rodriguez, R.; Kobayashi, M.; Omata, T.; Lara, C. Independence of carbon and nitrogen control in the posttranslational regulation of nitrate transport in the cyanobacterium Synechococcus sp. strain PCC 7942 (1998), FEBS Lett., 432, 207-212.
Organisms: Synechococcus sp., Synechococcus sp. PCC 7942
Natural substrates and products: ATP + H2O + NO3-/out -> ADP + phosphate + NO3-/in (rate-limiting step of nitrate-assimilation, nitrate transport activity is strictly dependent on active CO2-fixation. This positive C-control proceeds independently of the negative feed-back regulation promoted by ammonium assimilation) [Synechococcus sp., Synechococcus sp. PCC 7942]
Substrates and products: ATP + H2O + NO3-/out -> ADP + phosphate + NO3-/in [Synechococcus sp., Synechococcus sp. PCC 7942]

Cava , C.F.; Berenguer , B.J. Biochemical and regulatory properties of a respiratory island encoded by a conjugative plasmid in the extreme thermophile Thermus thermophilus (2006), Biochem. Soc. Trans., 34, 97-100.
Organisms: Thermus thermophilus
Natural substrates and products: nitrate transport through the cell membrane, reqiured for nitrate respiration under anoxic conditions
Localisation: membrane (part of a mobilizable respiratory island for nitrate respiration)

Nagore, D.; Sanz, B.; Soria, J.; Llarena, M.; Llama, M.J.; Calvete, J.J.; Serra, J.L. The nitrate/nitrite ABC transporter of Phormidium laminosum: phosphorylation state of NrtA is not involved in its substrate binding activity (2006), Biochim. Biophys. Acta, 1760, 172-181.
Organisms: Phormidium laminosum
Reaction and mechanism: ATP + H2O + nitrate-[nitrate-binding protein][side 1] = ADP + phosphate + nitrate[side 2] + [nitrate-binding protein][side 1] (phosphorylated His-tagged NrtA1 specifically binds both nitrite and nitrate with high affinity and appears to be saturated at anion concentrations higher than 0.04 mM at pH 8.0 and 45°C)
Inhibitors (-): ammonium
Localisation: cytoplasmic membrane; periplasm
Subunits: monomer (1 * 38000, gel filtration)
Molecular weight: 38000 Da (truncated NrtA, gel filtration); 38770 Da (calculated from deduced amino acid sequence); 38890 Da (His-tagged NrtA1, MALDI-TOF); 45000 Da (His-tagged NrtA1, silver staining and immunoblotting of two-dimensional gel electrophoresis)
pI: 5-6 (truncated soluble form of NrtA at pH 5.5); 5.1-5.9 (His-tagged NrtA1 at pH 5.5)
Cloning: expressed in Escherichia coli strain M15
Purification: Ni2+-chelating Sepharose fast-flow column chromatography

Sharma, V.; Noriega, C.E.; Rowe, J.J. Involvement of NarK1 and NarK2 proteins in transport of nitrate and nitrite in the denitrifying bacterium Pseudomonas aeruginosa PAO1 (2006), Appl. Environ. Microbiol., 72, 3802.
Organisms: Escherichia coli, Pseudomonas aeruginosa
Natural substrates and products: important for nitrate/nitrite transport through the cell membrane, NarK2 protein is required as a nitrate/nitrite transporter under denitrifying conditions. [Pseudomonas aeruginosa]; nitrate transport through the cell membrane [Escherichia coli]
Localisation: membrane [Pseudomonas aeruginosa]
Variants: construction of deletion mutants, NarK1 mutant grows almost normally, while NarK2 mutant shows strongly reduced generation times under nitrate-dependent anaerobic growth conditions, almost no growth of the NarK1/NarK2 double mutant, impaired growth can be restored by expression of the narK gene from Escherichia coli K-12 [Pseudomonas aeruginosa]
Subunits: x * 47300, NarK1, calculated from the deduced amino acid sequence [Pseudomonas aeruginosa]; x * 50600, NarK2, calculated from the deduced amino acid sequence [Pseudomonas aeruginosa]
Molecular weight: 47300 Da (x * 47300, NarK1, calculated from the deduced amino acid sequence) [Pseudomonas aeruginosa]; 50600 Da (x * 50600, NarK2, calculated from the deduced amino acid sequence) [Pseudomonas aeruginosa]
Cloning: narK gene expressed in NarK2 and NarK1/NarK2 deletion mutants of Pseudomonas aeruginosa PAO1, narK gene expression is capable of restoring the anaerobic growth of Pseudomonas aeruginosa PAO1, although at reduced rates compared with the wild type [Escherichia coli]

Aichi, M.; Yoshihara, S.; Yamashita, M.; Maeda, S.; Nagai, K.; Omata, T. Characterization of the nitrate-nitrite transporter of the major facilitator superfamily (the nrtP gene product) from the cyanobacterium Nostoc punctiforme strain ATCC 29133 (2006), Biosci. Biotechnol. Biochem., 70, 2682-2689.
Organisms: Nostoc punctiforme
Natural substrates and products: nitrate and nitrite transport through the cell membrane, prefers nitrate over nitrite
Inhibitors (-): nitrate uptake is inhibited by addition of ammonium ions to the medium, while uptake of nitrite is not, results indicate that the transporter is not directly inhibited by ammonium ions
Cloning: expressed in cells the nrtABCD deletion mutant NA3 of Synechococcus elongatus which restores the ability of the cell to grow on nitrate as sole nitrogen source

Navarro, F.J.; Machin, F.; Martin, Y.; Siverio, J.M. Down-regulation of eukaryotic nitrate transporter by nitrogen-dependent ubiquitinylation (2006), J. Biol. Chem., 281, 13268-13274.
Organisms: Ogataea angusta
Natural substrates and products: nitrate and nitrite transport through the cell membrane, essential for nitrogen supply
Inhibitors (-): is degraded in the vacuole in response to glutamine, induced by nitrate and repressed by the preferred nitrogen sources ammonium or glutamine
Localisation: membrane
Post-translational modification: nitrogen sources trigger Ynt1 ubiquitinylation, Ynt1 becomes modified with ubiquitin during down-regulation as a result of nitrate assimilation or the shift to a preferred nitrogen source; phosphoprotein (phosphorylation sites at the central cytosolic domain of the enzyme, not involved in the down-regulation of the enzyme)
Variants: DELTA232-286 (enzyme does not disappear in response to glutamine); K243R (no effect on down-regulation by glutamine); K243R/K253R (reduced down-regulation in response to glutamine); K243R/K253R/K270R (no ubiquitinylation, strongly reduced down-regulation in response to glutamine); K253R (reduced down-regulation in response to glutamine); K253R/K270R (reduced down-regulation in response to glutamine); K270R (reduced down-regulation in response to glutamine)
Cloning: mutants and GFP-fusion protein, GFP-fusion protein is active and correctly localized

Segonzac, C.; Boyer, J.C.; Ipotesi, E.; Szponarski, W.; Tillard, P.; Touraine, B.; Sommerer, N.; Rossignol, M.; Gibrat, R. Nitrate efflux at the root plasma membrane: identification of an Arabidopsis excretion transporter (2007), Plant Cell, 19, 3760-3777.
Organisms: Arabidopsis thaliana
Reaction and mechanism: ATP + H2O + nitrate-[nitrate-binding protein][side 1] = ADP + phosphate + nitrate[side 2] + [nitrate-binding protein][side 1] (efflux transporter coupled to the ATP-dependent H+ pumping activity, transports intracellular nitrate through the membrane out of the cell)
Natural substrates and products: efflux nitrate transport through the cell membrane, increased transport rates in acidic conditions without enhancement of transcript levels but increased enzyme level resulting from posttranscriptional processes, involved in nitrate distribution although this seems not be essential for correct plant growth in standard growth conditions
Localisation: membrane (accumulation of enzyme upon acid load or medium acidification)
Source tissue: root (mainly in the cortex of mature roots); shoot (lower level than in roots)
Variants: construction of a knockout mutant, no effect on plant growth, no changes in nitrate uptake upon acid load or medium acidification
Subunits: x * 61099, calculated from the deduced amino acid sequence
Molecular weight: 61099 Da (x * 61099, calculated from the deduced amino acid sequence)
pH optimum: 6.5
Cloning: expressed as GUS-fusion protein in Arabidopsis thaliana

Walch-Liu, P.; Forde, B.G. Nitrate signalling mediated by the NRT1.1 nitrate transporter antagonises L-glutamate-induced changes in root architecture (2008), Plant J., 54, 820-828.
Organisms: Arabidopsis thaliana
Natural substrates and products: nitrate transport through the cell membrane, important for NO3- signaling, which is important for the root architecture
Source tissue: root (primary root tip)
Variants: T101A (inactivation of the high-affinity component of the transporter by preventing phosphorylation at Thr101)

Remans, T.; Nacry, P.; Pervent, M.; Girin, T.; Tillard, P.; Lepetit, M.; Gojon, A. A central role for the nitrate transporter NRT2.1 in the integrated morphological and physiological responses of the root system to nitrogen limitation in Arabidopsis (2006), Plant Physiol., 140, 909-921.
Organisms: Arabidopsis thaliana
Natural substrates and products: nitrate transport through the cell membrane, NRT2.1 functions as the major nitrate uptake system and coordinates root development with external nitrate availability
Source tissue: root

Leblanc, A.; Renault, H.; Lecourt, J.; Etienne, P.; Deleu, C.; Le Deunff, E. Elongation changes of exploratory and root hair systems induced by aminocyclopropane carboxylic acid and aminoethoxyvinylglycine affect nitrate uptake and BnNrt2.1 and BnNrt1.1 transporter gene expression in oilseed rape (2008), Plant Physiol., 146, 1928-1940.
Organisms: Brassica napus
Natural substrates and products: nitrate transport through the cell membrane, BnNrt2.1 but not BnNrt1.1 expression level affects root architecture formation
Source tissue: root

Chopin, F.; Wirth, J.; Dorbe, M.F.; Lejay, L.; Krapp, A.; Gojon, A.; Daniel-Vedele, F. The Arabidopsis nitrate transporter AtNRT2.1 is targeted to the root plasma membrane (2007), Plant Physiol. Biochem., 45, 630-635.
Organisms: Arabidopsis thaliana
Natural substrates and products: nitrate transport through the cell membrane; nitrate transport through the cell membrane, important for nitrate accumulation in seeds, influences the kinetics of seed germination, not involved in the nitrate uptake in roots or in nitrate distribution within the vegetative organs
Localisation: membrane (predominant localization); microsome; vacuole (vacuole membrane)
Source tissue: root; root (low level); seed (highly expressed in dry seeds, especially at the end of seed maturation, weak expression in the surrounding endosperm); shoot (higher enzyme level than in roots)
Subunits: x * 40000, diffuse signal, SDS-PAGE; x * 57000, calculated from the deduced amino acid sequence
Molecular weight: 40000 Da (x * 40000, diffuse signal, SDS-PAGE); 57000 Da (x * 57000, calculated from the deduced amino acid sequence)
Cloning: a fusion protein between a 2-kb fragment of the ATNRT2.7 promoter and either the beta-glucuronidase or green fluorescent protein reporter gene stably introduced into the Arabidopsis thaliana ecotype Wassilewskija; expressed as GFP-fusion protein using Agrobacterium tumefaciens, correct localization; Xenopus laevis oocytes are injected with nuclease-free water or ATNRT2.7 mRNA, ATNRT2.7 mRNA-injected oocytes take up significantly more nitrate than water-injected controls

Maeda, S.; Omata, T. Nitrite transport activity of the ABC-type cyanate transporter of the cyanobacterium Synechococcus elongatus (2009), J. Bacteriol., 191, 3265-3272.
Organisms: Synechococcus elongatus, Synechococcus elongatus PCC 7942
Natural substrates and products: ATP + H2O + nitrate/out -> ADP + phosphate + nitrate/in (the enzyme transports both nitrate and nitrite with high affinity) [Synechococcus elongatus, Synechococcus elongatus PCC 7942]; ATP + H2O + nitrite/out -> ADP + phosphate + nitrite/in (the enzyme transports both nitrate and nitrite with high affinity) [Synechococcus elongatus, Synechococcus elongatus PCC 7942]
Substrates and products: ATP + H2O + NO2-/out -> ADP + phosphate + NO2-/in [Synechococcus elongatus, Synechococcus elongatus PCC 7942]
Cofactors: ATP [Synechococcus elongatus]
Inhibitors (-): Cyanate (competitively inhibits nitrite transport) [Synechococcus elongatus]
KM: 0.001 mM for nitrite (about) [Synechococcus elongatus]; 0.001 mM for nitrate (about) [Synechococcus elongatus]
Variants: the NA3 mutant of strain PCC7942, constructed by deleting the nrtABCD genes from the nirA operon, is defective in the active transport of nitrate, an insertional mutant of NA3 is constructed for each of the four genes and analyzed for its nitrite transport ability, overview [Synechococcus elongatus]
pH optimum: 8.2-9.6 (assay at, medium pH) [Synechococcus elongatus]
Temperature optimum: 30 °C (assay at) [Synechococcus elongatus]
Cloning: the nitrite transporting system is encoded by the four genes nrtA, -B, -C, and -D, organized in the CynABD operon genes, physical map of the cynABDS genomic region [Synechococcus elongatus]

Lin, S.H.; Kuo, H.F.; Canivenc, G.; Lin, C.S.; Lepetit, M.; Hsu, P.K.; Tillard, P.; Lin, H.L.; Wang, Y.Y.; Tsai, C.B.; Gojon, A.; Tsay, Y.F. Mutation of the Arabidopsis NRT1.5 nitrate transporter causes defective root-to-shoot nitrate transport (2008), Plant Cell, 20, 2514-2528.
Organisms: Arabidopsis thaliana, Arabidopsis thaliana NRT1.5
Natural substrates and products: ATP + H2O + nitrate/out -> ADP + phosphate + nitrate/in (NRT1.5 is a low-affinity, pH-dependent bidirectional nitrate transporter, that participates in root xylem loading of nitrate) [Arabidopsis thaliana, Arabidopsis thaliana NRT1.5]
Substrates and products: ATP + H2O + nitrate/out -> ADP + phosphate + nitrate/in (NRT1.5 is a low-affinity, pH-dependent bidirectional nitrate transporter, overview) [Arabidopsis thaliana, Arabidopsis thaliana NRT1.5]
Cofactors: ATP [Arabidopsis thaliana]
Localisation: plasma membrane (NRT1.5) [Arabidopsis thaliana]; protoplast [Arabidopsis thaliana]
Source tissue: root (in pericycle cells close to the xylem) [Arabidopsis thaliana]; seedling [Arabidopsis thaliana]
Variants: mutation of the NRT1.5 nitrate transporter causes defective root-to-shoot nitrate transport, knockdown or knockout mutations of NRT1.5 reduces the amount of nitrate transported from the root to the shoot, Root and shoot nitrate contents of antisense NRT1.5 plants, overview. T-DNA-tagged mutants nrt1.5-1 and nrt1.5-2 are defective in long-distance transport of nitrate but not of sulfate or phosphate [Arabidopsis thaliana]

Krouk, G.; Lacombe, B.; Bielach, A.; Perrine-Walker, F.; Malinska, K.; Mounier, E.; Hoyerova, K.; Tillard, P.; Leon, S.; Ljung, K.; Zazimalova, E.; Benkova, E.; Nacry, P.; Gojon, A. Nitrate-regulated auxin transport by NRT1.1 defines a mechanism for nutrient sensing in plants (2010), Dev. Cell, 18, 927-937.
Organisms: Arabidopsis thaliana
Natural substrates and products: ATP + H2O + nitrate/out -> ADP + phosphate + nitrate/in
Function: metabolism (NRT1.1 is involved in a mechanism connecting nutrient and hormone signaling during organ development, overview); physiological function (the NRT1.1 nitrate transporter is crucial for nitrate signaling governing root growth, and acts as a nitrate sensor. NRT1.1 also facilitates uptake of the phytohormone auxin. Moreover, nitrate inhibits NRT1.1-dependent auxin uptake, suggesting that transduction of nitrate signal by NRT1.1 is associated with a modification of auxin transport. Mutation of NRT1.1 enhances both auxin accumulation in lateral roots and growth of these roots at low, but not high, nitrate concentration. NRT1.1 represses lateral root growth at low nitrate availability by promoting basipetal auxin transport out of these roots NRT1.1, mechanism, overview)
Localisation: membrane
Source tissue: root (primordia and young lateral roots)
Variants: a line expressing the auxin-inducible DR5::GUS reporter gene is crossed with the chl1-5 knockout mutant for NRT1.1. Mutation of NRT1.1 does not affect expression of DR5::GUS in plants supplied with 1 mM NO3, but dramatically increases it in plants either grown in the absence of NO3- or supplied with a low external NO3- concentration. Absence of a functional NRT1.1 transporter prevents the decrease of DR5::GUS expression in response to removal or lowered supply of NO3-, leading to a high DR5 activity regardless of the presence of an N source, phenotype, overview

Fan, S.C.; Lin, C.S.; Hsu, P.K.; Lin, S.H.; Tsay, Y.F. The Arabidopsis nitrate transporter NRT1.7, expressed in phloem, is responsible for source-to-sink remobilization of nitrate (2009), Plant Cell, 21, 2750-2761.
Organisms: Arabidopsis thaliana
Natural substrates and products: NRT1.7 is involved in nitrate remobilization from the old leaf
Function: in nrt1.7 mutants, more nitrate is present in the older leaves, less 15NO3- spotted on old leaves is remobilized into N-demanding tissues, and less nitrate is detected in the phloem exudates of old leaves. Nrt1.7 mutants show growth retardation when external nitrogen is depleted; physiological function (NRT1 transporter NRT1.7 is a low-affinity nitrate transporter, and involved in nitrate remobilization from the old leaf. Internal nitrate remobilization between leaves was important for plants to cope with nitrogen deficiency and the importance of enhanced nitrogen use efficiency for maximum growth. And NRT1.7 is responsible for phloem loading of nitrate in the source leaf to allow nitrate transport out of older leaves and into younger leaves)
Localisation: plasma membrane (subcellular localization study, overview)
Source tissue: leaf (NRT1.7 is expressed in the phloem of the leaf minor vein. NRT1.7 is predominantly expressed in old leaves); expression of NRT1.7 is diurnally regulated, quantitative RT-PCR analysis of NRT1.7 expression, overview; phloem (NRT1.7 is expressed in the phloem of the leaf minor vein)

Li, J.Y.; Fu, Y.L.; Pike, S.M.; Bao, J.; Tian, W.; Zhang, Y.; Chen, C.Z.; Zhang, Y.; Li, H.M.; Huang, J.; Li, L.G.; Schroeder, J.I.; Gassmann, W.; Gong, J.M. The Arabidopsis nitrate transporter NRT1.8 functions in nitrate removal from the xylem sap and mediates cadmium tolerance (2010), Plant Cell, 22, 1633-1646.
Organisms: Arabidopsis thaliana
Natural substrates and products: ATP + H2O + nitrate/out -> ADP + phosphate + nitrate/in (NRT1.8 can transport nitrate and regulates nitrate removal from xylem. Nitrate distribution under Cd2+ stress is altered by NRT1.8); NRT1.8, injected in Xenopus laevis oocytes, mediates low-affinity nitrate uptake
Substrates and products: ATP + H2O + nitrate/out -> ADP + phosphate + nitrate/in
Metals and ions: Cd2+ (the nrt1.8-1 mutant shows a nitrate-dependent Cd2+-sensitive phenotype, while wild-type NRT1.8 is upregulated by Cd2+ stress)
Activators (+): the nrt1.8-1 mutant shows a nitrate-dependent Cd2+-sensitive phenotype, and nitrate transport by NRT1.8 is pH-dependent
Inhibitors (-): Cd2+ (the nrt1.8-1 mutant shows a nitrate-dependent Cd2+-sensitive phenotype)
Function: metabolism (NRT1.8 is the only nitrate assimilatory pathway gene that is strongly upregulated by Cd2+ stress in roots. NRT1.8-regulated nitrate distribution plays an important role in Cd2+ tolerance); functional disruption of NRT1.8 significantly increased the nitrate concentration in xylem sap; physiological function (nitrate transporter NRT1.8 functions in nitrate removal from the xylem sap and mediates cadmium tolerance)
Expression: up-regulated (NRT1.8 is upregulated by nitrate. NRT1.8 is the only nitrate assimilatory pathway gene that is strongly upregulated by Cd2+ stress in roots)
Localisation: plasma membrane (subcellular localization study, overview)
Source tissue: leaf; parenchyma (histochemical analysis shows that NRT1.8 is expressed predominantly in xylem parenchyma cells within the vasculature); xylem (histochemical analysis shows that NRT1.8 is expressed predominantly in xylem parenchyma cells within the vasculature)
pH optimum: nitrate transport by NRT1.8 is pH-dependent
Cloning: ansient expression of the NRT1.8:enhanced green fluorescent protein fusion in onion epidermal cells and Arabidopsis protoplasts

Girin, T.; El-Kafafi, e.l.-.S.; Widiez, T.; Erban, A.; Hubberten, H.M.; Kopka, J.; Hoefgen, R.; Gojon, A.; Lepetit, M. Identification of Arabidopsis mutants impaired in the systemic regulation of root nitrate uptake by the nitrogen status of the plant (2010), Plant Physiol., 153, 1250-1260.
Organisms: Arabidopsis thaliana
Natural substrates and products: ATP + H2O + nitrate/out -> ADP + phosphate + nitrate/in; high-affinity NO3- influx in the hni mutants, overview
Function: physiological function (pNRT2.1 is involved in high-affinity root uptake, and is a major target of this N signaling mechanism)
Source tissue: root (isozyme pNRT2.1)
Variants: isolation of three high nitrogen insensitive mutants, belonging to three genetic loci and related to single and recessive mutations, that display reduced downregulation of both NRT2.1 expression and high-affinity NO3- influx under repressive conditions. associated with an almost complete suppression of systemic repression of pNRT2.1 activity by high N status of the whole plant. The three hni mutants define a class of N signaling mutants specifically impaired in the systemic feedback repression of root NO3- uptake, molecular effects of the mutations and phenotypes, detailed overview. pNRT2.1::LUC is a good marker for NRT2.1 expression
Cloning: expression of the pNRT2.1::LUC reporter gene construct in transgenic Arabidopsis thaliana plants, genotyping, overview

Slot, J.; Hallstrom, K.; Matheny, P.; Hosaka, K.; Mueller, G.; Robertson, D.; Hibbett, D. Phylogenetic, structural and functional diversification of nitrate transporters in three ecologically diverse clades of mushroom-forming fungi (2010), Fungal Ecology, 3, 160-177.
Organisms: Hebeloma helodes, Hebeloma helodes JCS92306A, Hebeloma radicosum, Hebeloma radicosum MYA2661, Hebeloma sp., Hebeloma sp. PBM2674, Hebeloma velutipes, Hebeloma velutipes JCS91707A
Cloning: gene nrt2, DNA and amino acid sequence determination and analysis, detailed phylogenetic analysis [Hebeloma helodes, Hebeloma radicosum, Hebeloma velutipes, Hebeloma sp.]

Morere-Le Paven, M.C.; Viau, L.; Hamon, A.; Vandecasteele, C.; Pellizzaro, A.; Bourdin, C.; Laffont, C.; Lapied, B.; Lepetit, M.; Frugier, F.; Legros, C.; Limami, A.M. Characterization of a dual-affinity nitrate transporter MtNRT1.3 in the model legume Medicago truncatula (2011), J. Exp. Bot., 62, 5595-5605.
Organisms: Medicago truncatula, Medicago truncatula DZA315.16, Medicago truncatula Jemalong-6
Natural substrates and products: ATP + H2O + nitrate/out -> ADP + phosphate + nitrate/in [Medicago truncatula, Medicago truncatula Jemalong-6, Medicago truncatula DZA315.16]
KM: 0.0416 mM for nitrate/out (recombinant enzyme in frog oocytes, pH 5.5, temperature not specified in the publication) [Medicago truncatula]
Function: evolution (the enzyme is a member of the NRT1 superfamily) [Medicago truncatula]; MtNRT1.3 is a dual-affinity NO3- transporter [Medicago truncatula]; physiological function (nitrate transporter NRT1.3 is involved in the control of primary root growth and NO3- sensing acting in the response to N limitation, which increases the ability of the plant to acquire NO3- under N-limiting conditions) [Medicago truncatula]
Expression: down-regulated (MtNRT1.3 is environmentally downregulated by the addition of NO3- to the roots) [Medicago truncatula]; up-regulated (MtNRT1.3 is environmentally upregulated by the absence of NO3-, not as a result of a systemic signalling of plant N status) [Medicago truncatula]
Source tissue: root (MtNRT1.3 expression is developmentally regulated in roots, with increasing expression after completion of germination in N-free medium) [Medicago truncatula]
Cloning: gene Medtr5g093170.1, DNA and amino acid sequence determination and analysis, phylogenetic analysis, expression of NRT1.3 in Xenopus laevis oocytes [Medicago truncatula]

Enzyme: EC 7.3.2.4: ABC-type nitrate transporter.
Class: Translocases > Catalysing the translocation of inorganic anions and their chelates > Linked to the hydrolysis of a nucleoside triphosphate
Synonyms: More, ABC-type nitrate/nitrite transporter, nitrate transporter, homologue of nitrate polytopic membrane transporter, nitrate/nitrite ABC transporter, periplasmic nitrate/nitrite binding subunit of NRT, Nia2, NrtP, NrtP permease, ATNRT2.7, NAX1, Ynt1, YNT1 gene product, NRT1.1 NO3- transporter, CHL1 NO3- transporter, AtNRT2.1, NRT2.1, NRT2.2, BnNrt2.1, BnNrt1.1, NarK1, NarK2, narK gene product, ATP-binding cassette-type nitrate/nitrite-bispecific transporter, ABC-type nitrate/nitrite-bispecific transporter, ABC-type NRT, CynABD transporter, NRT1, NRT1.5, nitrate transporter CHL1, nitrate transporter chlorate resistant 1, NRT1.1, NRT1.7, NRT1.8, pNRT2.1, NO3- transporter, NRT2, NRT2.4, CHL1, NRT1.2, NRT1.3, NRT1.4, NRT1.6, NRT1.9, NRT2.7, BcNRT1, xylem nitrate loading transporter, NRT2.5, nitrate transporter 2.5, NIP/LATD, NPF6.8, nitrate transporter 1/peptide transporter family 6.8, type I H+/nitrate symporter, NarU, nitrate/nitrite transporter, NPF2.4, NRT1.1b, NIA1, NPF6.3, NPF2.3, nitrate-transporting ATPase, high-affinity NO3- transporter, NPF7.3
Omata 1995, Protein: PCC7942 [Synechococcus sp., Synechococcus sp. PCC 7942]
Sakamoto 1999, Protein: PCC6301 [Synechococcus sp., Synechococcus sp. PCC6301]
Maeda 1997, Protein: PCC7942 [Synechococcus sp., Synechococcus sp. PCC 7942]
Kobayashi 1997, Protein: PCC7942 [Synechococcus sp., Synechococcus sp. PCC 7942]
Omata 1993, Protein: PCC7942 [Synechococcus sp., Synechococcus sp. PCC 7942]
Rodriguez 1998, Protein: PCC7942 [Synechococcus sp., Synechococcus sp. PCC 7942]
Cava  2006, Names used: homologue of nitrate polytopic membrane transporter; nitrate transporter
Nagore 2006, Names used: nitrate/nitrite ABC transporter (NRT); periplasmic nitrate/nitrite binding subunit of NRT (NrtA)
Sharma 2006, Protein: wild type and deletion mutants, NarK1 deletion does not affect nitrate uptake while NarK2 deletion causes strongly reduced nitrate uptake rates [Pseudomonas aeruginosa]
Sharma 2006, Names used: narK gene product [Escherichia coli]; NarK1 [Pseudomonas aeruginosa]; NarK2 [Pseudomonas aeruginosa]
Aichi 2006, Protein: strain ATCC 29133, mutant UCD425
Aichi 2006, Names used: NrtP (much higher affinity for nitrate than for nitrite, no post-translational regulation); NrtP permease
Navarro 2006, Protein: different strains which are derivatives of the NCYC495 leu2 ura3 strain, enzyme is highly expressed in media containing nitrate as sole nitrogen source, addition of glutamine or ammonium decreased nitrate uptake and enzyme level
Navarro 2006, Names used: Ynt1 (high affinity bispecific nitrate/nitrite transporter); YNT1 gene product
Segonzac 2007, Protein: NPF2.7 (Q9M1E2) (formerly unidentified protein; light and N-status does not affect enzyme level)
Segonzac 2007, Names used: NAX1 (nitrate excretion transporter, belongs to the NRT1/PTR transporter family)
Walch-Liu 2008, Protein: Heynh., deficiency mutant and transgenic derivatives of this mutant
Walch-Liu 2008, Names used: CHL1 NO3- transporter; NRT1.1 NO3- transporter
Remans 2006, Protein: ecotype Wassilewskija, NRT2.1 is up-regulated by nitrogen starvation, mutation of NRT2.1 or NRT2.2 has no significant consequences on the development of root growth under nonlimiting nitrogen conditions, in NRT2.1-dysfunction mutants the length of lateral roots is increased by low nitrogen supply
Remans 2006, Names used: NRT2.1; NRT2.2
Leblanc 2008, Protein: treatments with the ethylene precursor, aminocyclopropane carboxylic acid and the ethylene biosynthesis inhibitor, aminoethoxyvinylglycine are found to affect nitrate uptake
Leblanc 2008, Names used: BnNrt1.1; BnNrt2.1
Chopin 2007, Protein: ecotype Wassilewskija; ecotype Col-8
Chopin 2007, Names used: AtNRT2.1 (high affinity nitrate transporter); ATNRT2.7
Maeda 2009, Protein: strain PCC7942, ABC-type bispecific nitrate/nitrite transporter is encoded by the four genes nrtA, -B, -C, and -D [Synechococcus elongatus, Synechococcus elongatus PCC 7942]
Maeda 2009, Names used: ABC-type nitrate/nitrite-bispecific transporter [Synechococcus elongatus]; ABC-type NRT [Synechococcus elongatus]; ATP-binding cassette-type nitrate/nitrite-bispecific transporter [Synechococcus elongatus]; CynABD transporter [Synechococcus elongatus]
Lin 2008, Protein: NRT1.5 [Arabidopsis thaliana, Arabidopsis thaliana NRT1.5]
Lin 2008, Names used: nitrate transporter [Arabidopsis thaliana]; nitrate transporter CHL1 [Arabidopsis thaliana]; nitrate transporter chlorate resistant 1 [Arabidopsis thaliana]; NRT1 [Arabidopsis thaliana]; NRT1.5 [Arabidopsis thaliana]
Krouk 2010, Names used: nitrate transporter; NRT1.1
Fan 2009, Protein: isozyme Nrt1.7
Fan 2009, Names used: nitrate transporter; NRT1.7
Li 2010, Names used: NRT1.8 is a member of the nitrate transporter, NRT1, family; nitrate transporter; NRT1.8
Girin 2010, Protein: gene NRT2.1, isozyme pNRT2.1
Girin 2010, Names used: NO3- transporter; pNRT2.1
Slot 2010, Protein: C7SFH0, C7SFH1 (C7SFH0: NRT2.1; gene nrt2; C7SFH1: NRT2.2; gene nrt2) [Hebeloma helodes, Hebeloma helodes JCS92306A]; C7SFH7 (gene nrt2) [Hebeloma radicosum, Hebeloma radicosum MYA2661]; C7SFI4 [Hebeloma sp., Hebeloma sp. PBM2674]; C7SFH8 (gene nrt2) [Hebeloma velutipes, Hebeloma velutipes JCS91707A]
Slot 2010, Names used: NRT2 [Hebeloma helodes, Hebeloma radicosum, Hebeloma velutipes, Hebeloma sp.]
Morere-Le Paven 2011, Protein: MTR_5g085850 (D5LQ68) (gene Medtr5g093170.1) [Medicago truncatula, Medicago truncatula DZA315.16, Medicago truncatula Jemalong-6]
Morere-Le Paven 2011, Names used: nitrate transporter [Medicago truncatula]; NRT1.3 [Medicago truncatula]